A compound

Properties:
Formula: C16H17N3O2
Exact mass: 283.1321
Mol weight: 283.32

Reactions:
Dimethylallyl diphosphate + this compound <=> Diphosphate + Tryprostatin B (R10340, EC 2.5.1.106)
Dimethylallyl diphosphate + this compound <=> Diphosphate + Deoxybrevianamide E (R10456, EC 2.5.1.109)
L-Tryptophan + L-Proline + 2 ATP <=> this compound + 2 AMP + 2 Diphosphate (R10661)

Pathways:
Staurosporine biosynthesis (map00404)
Metabolic pathways (map01100)
Biosynthesis of secondary metabolites (map01110)

Modules:
Fumitremorgin alkaloid biosynthesis, tryptophan + proline => fumitremorgin C/A (M00786)

The compound described above: Brevianamide F
KEGG compound C20563
Also called: Cyclo(L-Trp-L-Pro)

Cross-references:
CAS: 38136-70-8
PubChem: 172232300
PDB-CCD: QRP[PDBj]
